Organism: Caulobacter sp. (strain K31)

Sub-pathway: sulfite from sulfate
Step 1 of 3: Sulfate adenylyltransferase subunit 2, gene cysD (Caul_1750), UniProt B0T3J3, EC 2.7.7.4
  sulfate + ATP + H(+) = adenosine 5'-phosphosulfate + diphosphate [RHEA:18133]
  Evidence for the pathway: by sequence model

Pathway: hydrogen sulfide biosynthesis (sulfur metabolism) in Caulobacter sp. (strain K31).
